AZD 1480
Mus musculus, Comparative Toxicogenomics Database, MeSH C545606

AZD 1480 results in decreased phosphorylation of protein:
- Stat5a, Stat5b (PMID 21138246)

Effects on cell and tissue processes:
- AZD 1480 results in decreased cell population proliferation, in Bone Marrow, Cell Line (PMID 21138246)
